Thiamine diphosphate biosynthesis in Mycoplasmoides pneumoniae (strain ATCC 29342 / M129 / Subtype 1) (Mycoplasma pneumoniae)

Class: Cofactor biosynthesis

Member: Probable tRNA sulfurtransferase, gene thiI (MPN_550), UniProt P75228, EC 2.8.1.4
  [ThiI sulfur-carrier protein]-S-sulfanyl-L-cysteine + a uridine in tRNA + 2 reduced [2Fe-2S]-[ferredoxin] + ATP + H(+) = [ThiI sulfur-carrier protein]-L-cysteine + a 4-thiouridine in tRNA + 2 oxidized [2Fe-2S]-[ferredoxin] + AMP + diphosphate [RHEA:24176]
  [ThiS sulfur-carrier protein]-C-terminal Gly-Gly-AMP + S-sulfanyl-L-cysteinyl-[cysteine desulfurase] + AH2 = [ThiS sulfur-carrier protein]-C-terminal-Gly-aminoethanethioate + L-cysteinyl-[cysteine desulfurase] + A + AMP + 2 H(+) [RHEA:43340]
  Location: Cytoplasm
  Function: Catalyzes the ATP-dependent transfer of a sulfur to tRNA to produce 4-thiouridine in position 8 of tRNAs, which functions as a near-UV photosensor. Also catalyzes the transfer of sulfur to the sulfur carrier protein ThiS, forming ThiS-thiocarboxylate. This is a step in the synthesis of thiazole, in the thiamine biosynthesis pathway. The sulfur is donated as persulfide by IscS.
  Evidence for the pathway: by sequence model
